# MCM3
Organism: Homo sapiens

Complexes listed under this subunit:
alpha DNA polymerase:primase complex: POLA1, MCM3, PRIM1, PRIM2, POLA2, HELB [Compleat; PMID 2243771, 1549468, 2175912, 12181327]